BCL3
Type: protein
Organism: Homo sapiens
Identifier: P20749
Protein name: B-cell lymphoma 3 protein

Curated causal relations that act on it:
1. CRTC3 (CREB-regulated transcription coactivator 3) up-regulates BCL3 by binding.
  Evidence (PMID 17644518; Homo sapiens, leukemia cell, B-lymphocyte, tongue cancer cell line): The ankyrin repeat domain of bcl3 interacted with torc3 / we determined that bcl3 inhibited transcription from the htlv-1 ltr in a manner dependent on torc3
2. AKT1 (RAC-alpha serine/threonine-protein kinase) stabilizes BCL3 by phosphorylation at Ser41 (KRPLRAPsPEPAAPR).
  Evidence (PMID 28689659; in vitro): Here we show that Akt, Erk2, and IKK1/2 phosphorylate Bcl3. Phosphorylation of Ser33 by Akt induces switching of K48 ubiquitination to K63 ubiquitination and thus promotes nuclear localization and stabilization of Bcl3. Phosphorylation by Erk2 and IKK1/2 of Ser114 and Ser446 converts Bcl3 into a transcriptional coregulator by facilitating its recruitment to DNA.
3. AKT2 (RAC-beta serine/threonine-protein kinase) stabilizes BCL3 by phosphorylation at Ser41 (KRPLRAPsPEPAAPR).
  Evidence (PMID 28689659; in vitro): Here we show that Akt, Erk2, and IKK1/2 phosphorylate Bcl3. Phosphorylation of Ser33 by Akt induces switching of K48 ubiquitination to K63 ubiquitination and thus promotes nuclear localization and stabilization of Bcl3. Phosphorylation by Erk2 and IKK1/2 of Ser114 and Ser446 converts Bcl3 into a transcriptional coregulator by facilitating its recruitment to DNA.
4. CHUK (Inhibitor of nuclear factor kappa-B kinase subunit alpha) up-regulates the activity of BCL3 by phosphorylation at Ser454 (PSPAPGGs), Ser122 (CPMEHPLsADIAMAT).
  Evidence (PMID 28689659; in vitro): Here we show that Akt, Erk2, and IKK1/2 phosphorylate Bcl3. Phosphorylation of Ser33 by Akt induces switching of K48 ubiquitination to K63 ubiquitination and thus promotes nuclear localization and stabilization of Bcl3. Phosphorylation by Erk2 and IKK1/2 of Ser114 and Ser446 converts Bcl3 into a transcriptional coregulator by facilitating its recruitment to DNA.
5. IKBKB (Inhibitor of nuclear factor kappa-B kinase subunit beta) up-regulates the activity of BCL3 by phosphorylation at Ser122 (CPMEHPLsADIAMAT), Ser454 (PSPAPGGs).
  Evidence (PMID 28689659; in vitro): Here we show that Akt, Erk2, and IKK1/2 phosphorylate Bcl3. Phosphorylation of Ser33 by Akt induces switching of K48 ubiquitination to K63 ubiquitination and thus promotes nuclear localization and stabilization of Bcl3. Phosphorylation by Erk2 and IKK1/2 of Ser114 and Ser446 converts Bcl3 into a transcriptional coregulator by facilitating its recruitment to DNA.
6. MAPK1 (Mitogen-activated protein kinase 1) up-regulates the activity of BCL3 by phosphorylation at Ser122 (CPMEHPLsADIAMAT), Ser454 (PSPAPGGs).
  Evidence (PMID 28689659; in vitro): Here we show that Akt, Erk2, and IKK1/2 phosphorylate Bcl3. Phosphorylation of Ser33 by Akt induces switching of K48 ubiquitination to K63 ubiquitination and thus promotes nuclear localization and stabilization of Bcl3. Phosphorylation by Erk2 and IKK1/2 of Ser114 and Ser446 converts Bcl3 into a transcriptional coregulator by facilitating its recruitment to DNA.
7. DMTF1 (Cyclin-D-binding Myb-like transcription factor 1) increases the expression of BCL3 by transcriptional regulation (indirect).
  Evidence (PMID 19816943; Mus musculus, C-10 cell): Notably, amphiregulin (Areg), thrombospondin-1 (Tsp-1), JunB, Egr1, adrenomedullin (Adm), Bcl-3 and methyl-CpG binding domain protein 1 (Mbd1) were downregulated in the lungs from Dmp1-null mice while Gas1 and Ect2 genes were upregulated.
8. CYLD (Ubiquitin carboxyl-terminal hydrolase CYLD) down-regulates BCL3 by deubiquitination.
  Evidence (PMID 16713561; Homo sapiens, skin cancer cell): Cyld binds and deubiquitinates bcl-3in cyld+/+ keratinocytes, tpa or uv light triggers the translocation of cyld from the cytoplasm to the perinuclear region, where cyld binds and deubiquitinates bcl-3, thereby preventing nuclear accumulation of bcl-3 and p50/bcl-3- or p52/bcl-3-dependent proliferation.
9. GSK3A (Glycogen synthase kinase-3 alpha) destabilizes BCL3 by phosphorylation at Ser402 (LSASPSSsPSQSPPR), Ser406 (PSSSPSQsPPRDPPG).
  Evidence (PMID 15469820; Homo sapiens, HEK-293 cell): In this report, we show that BCL-3 is a substrate for the protein kinase GSK3 and that GSK3-mediated BCL-3 phosphorylation, which is inhibited by Akt activation, targets its degradation through the proteasome pathway.
10. TBL1XR1 (F-box-like/WD repeat-containing protein TBL1XR1) down-regulates BCL3 by ubiquitination.
  Evidence (PMID 20547759; Homo sapiens): We also defined the e3 ligase tblr1 as a protein involved in bcl-3 degradation